Yellow nail syndrome
KEGG disease H03009
Category: Skin disease

Yellow nail syndrome (YNS) is a rare disorder characterized by a triad of nail abnormalities, chronic respiratory disease, and primary lymphoedema. Because most patients lack a positive family history, and given the typically late onset of the disease as well as the potential recovery of nail changes, YNS is generally not considered to be a primarily genetic disease. However, recent studies have suggested that defects in planar cell polarity (PCP) organization may play an important role in the pathogenesis of YNS.

[Genes]
  CELSR1 (cadherin EGF LAG seven-pass G-type receptor 1)

[Pathways]
  Cadherin signaling (hsa04519)

[Networks]
  WNT signaling (nt06505)
  Cadherin signaling (nt06549)

[Classification]
  Human diseases in ICD-11 classification > 14 Diseases of the skin > Skin disorders involving specific cutaneous structures > Disorders of the epidermis or epidermal appendages > Disorders of the nail or perionychium > EE11  Acquired abnormalities of nail colour
  Pathway-based classification of diseases > Signal transduction > nt06505  WNT signaling
  Pathway-based classification of diseases > Cellular processes > nt06549  Cadherin signaling

[Cross-references]
  ICD-11: EE11.1
  MeSH: D056684
  OMIM: 153300

[References]
  Kurolap A et al. Impaired Wnt/Planar Cell Polarity Signaling in Yellow Nail Syndrome. Ann Intern Med 178:39-49 (2025) doi:10.7326/ANNALS-24-01101
  Hoque SR et al. Yellow nail syndrome: not a genetic disorder? Eleven new cases and a review of the literature. Br J Dermatol 156:1230-4 (2007) doi:10.1111/j.1365-2133.2007.07894.x
